Organism: Homo sapiens

Regulation collected from pathway and interaction resources:
AR (Androgen receptor) regulates transcription of [this gene product] [HTRIdb; PMID 20610535]
E2F4 (Transcription factor E2F4) regulates transcription of [this gene product] [HTRIdb; PMID 17531812]
Binding partners, no direction known: CTBP2 [HINT, HuRI; PMID 33961781]

Intercellular roles and location: intracellular

Target: MSRB3
Identifier: Q8IXL7
Protein name: Methionine-R-sulfoxide reductase B3